superpathway of sucrose and starch metabolism I (non-photosynthetic tissue) (part 1 of 2)

Organisms with evidence: Arabidopsis thaliana
Source: PlantCyc 17.0

Steps (part 1 of 2):
1. α-D-glucose 6-phosphate <=> β-D-glucose 6-phosphate (EC 5.1.3.15; GLUCOSE-6-PHOSPHATE-1-EPIMERASE-RXN; spontaneous)
2. UDP-α-D-glucose + pyrophosphate <=> α-D-glucopyranose 1-phosphate + UTP + H+ (EC 2.7.7.64, 2.7.7.9; GLUC1PURIDYLTRANS-RXN)
   enzyme: UDP-glucose pyrophosphorylase [Cucumis melo], gene not recorded. Note: Rapid galactose metabolism is required in the final stages of maturation of muskmelon (Cucumis melo L.) fruits. The free galactose liberated from the degradation of raffinose family oligosaccharides is first phosphorylated to galactose-1-phosphate. This compound is then converted to UDP-galactose by UDP-galactose pyrophosphorylase in the presence of UTP. The enzyme purified from Cucumis melo (fraction III) was also shown to have UDP-glucose pyrophosphorylase activity (incidentally, another fraction (fraction I) of the same preparation was shown to have UDP-glucose pyrophosphorylase activity but not UDP-galactose pyrophosphorylase activity).
   enzyme: UDP-glucose pyrophosphorylase [Arabidopsis thaliana], encoded by AT3G03250; evidence: PMID 11525517. Note: The expression of UDP-glucose pyrophosphorylase gene in Arabidopsis is upregulated by Pi-deficiency conditions.
   enzyme: UTP:glucose-1-phosphate uridylyltransferase [Arabidopsis thaliana], encoded by AT5G52560; evidence: PMID 16757173, 19509290. Note: USP is a UDP-sugar pyrophosphorylase with a broad substrate specificity [PMID 16757173, 17341835]. Therefore it is likely to participate in several related nucleotide sugar salvage pathways. It may also contribute to the de novo biosynthesis of UDP-GlcA via the UDP-α-D-glucuronate biosynthesis (from myo-inositol) pathway. In one study, it was shown to have a preference for α-D-glucuronate 1-phosphate in the forward direction and UDP-α-D-glucuronate in the reverse direction in vitro. The enzyme also had a strict preference for UTP as a nucleotide donor and required Mn2+ or Mg2+ but did not function with Ca2+. There is some disagreement about whether the enzyme acts on β-L-arabinose 1-phosphate and α-D-xylose 1-phosphate at physiologically relevant levels [PMID 16757173, 17341835]. There was also no direct characterization of the ability of USP to act on α-D-galacturonate 1-phosphate (GalA-1-P), however, if purified recombinant USP is added to a reaction mixture containing the products of GalAK, including GalA-1-P, then UDP-α-D-galacturonate is formed. Expression analysis indicates that USP transcripts are present in Arabidopsis seedlings, rosettes, and inflorescences and UDP-glucuronate pyrophosphorylase activity can also be detected in these organs and tissues although it cannot be conclusively attributed to USP.
   enzyme: glucose-1-phosphate uridylyltransferase [Arabidopsis thaliana], encoded by AT2G35020; evidence: PMID 20557289. Note: UDP-N-acetylglucosamine (UDP-GlcNAc) is an essential precursor for glycoprotein and glycolipid biosynthesis in plants and it can also serve as a regulatory modification on signaling proteins. This enzyme, GlcNAc1pUT2, is capable of synthesizing UDP-N-acetyl-α-D-glucosamine (UDP-GlcNAc) from UTP and N-acetyl-α-D-glucosamine 1-phosphate in vitro. It can also catalyze the reverse reaction using UDP-GlcNAc and the less common 4-epimer, UDP-N-acetyl-D-galactosamine (UDP-GalNAc). In addition, unlike the related protein GlcNAc1pUT1, this enzyme can also act on α-D-glucopyranose 1-phosphate.
   enzyme: UDP-D-glucose pyrophosphorylase [Pisum sativum], encoded by USP; activated by Mn2+, Mg2+; inhibited by pyrophosphate; evidence: PMID 15326166. Note: The Pisum sativum USP gene was shown to encode a UDP-sugar pyrophosphorylase (UTP:monosaccharide 1-phosphate uridylyltransferase). The enzyme appears to have a preference for galactose 1-phosphate and glucose 1-phosphate as substrates, but is also able to utilize several monosaccharides 1-phosphate including glucuronate 1-phosphate, arabinose 1-phosphate or xylose 1-phosphate. Comparatively, N-acetylglucosamine 1-phosphate is a poor substrate while mannose 1-phosphate and L-fucose 1-phosphate do not serve as substrates. The reaction is reversible and has an absolute requirement for divalent cations such as Mg2+ and Mn2+ for activity.
   enzyme: UDP-galactose/glucose pyrophosphorylase [Cucumis melo], encoded by UGGPase. Note: A cDNA clone was isolated from fruits of melon. The cDNA was recombinantly expressed in E.coli, purified and characterized. The cDNA encodes a gene UGGPase. Gene expression studies shows the enzyme to be activie in young fruits tissues. This enzyme can utilize both Glc-1-P and Gal-1-P as substrate to synthesize the respective nucleotide sugars.
[starch biosynthesis]
3. β-D-fructofuranose 6-phosphate <=> α-D-glucose 6-phosphate (EC 5.3.1.9; PGLUCISOM-RXN)
   enzyme: glucose-6-phosphate isomerase [Spinacia oleracea], encoded by GPIS; evidence: PMID 9651529. Note: Higher plants have two isoforms of glucose-6-phosphate isomerase, a cytosolic enzyme and a chloroplast enzyme. Both have been purified from spinach. The protein sequences were used to clone the corresponding cDNAs.
   enzyme: phosphoglucose isomerase [Arabidopsis thaliana], encoded by PGI1 (AT4G24620); evidence: PMID 10806248. Note: An Arabidopsis mutant (pgi1-1) with a missense mutation of the PGI1 gene has a reduced plastidic phosphoglucose isomerase (PGI) activity representing only 6.5% of that of the wild-type. The mutant is deficient in starch synthesis.
   enzyme: phosphoglucose isomerase [Musa acuminata], gene not recorded; evidence: PMID 11758906. Note: A protein with phosphoglucose isomerase activity was partially purified from the pulp of peeled banana Musa acuminata fruits. In fact, the purification procedure revealed two pools with the same activity. Those pools were named Pool Sephacryl 1 (PGI1) and Pool Sephacryl 2 (PGI2), and represent protein fraction of higher and lower ionic strength, respectively. PGI1 has an pI value of 5.15. The activities of both pools are relatively similar (in the 700-900 μmol glucose 6-phosphate.h^-1 range) but differ in terms of heat-resistance, with PGI1 being most heat-resistant (70% of original activity remains after 10 min at 56°C).
   enzyme: phosphoglucose isomerase [Musa acuminata], gene not recorded; evidence: PMID 11758906. Note: A protein with phosphoglucose isomerase activity was partially purified from the pulp of peeled banana Musa acuminata fruits. In fact, the purification procedure revealed two pools with the same activity. Those pools were named Pool Sephacryl 1 (PGI1) and Pool Sephacryl 2 (PGI2), and represent protein fraction of higher and lower ionic strength, respectively. PGI2 has an pI value of 6.41. The activities of both pools are relatively similar (in the 700-900 μmol glucose 6-phosphate.h^-1 range) but differ in terms of heat-resistance, with PGI2 being least heat-resistant (30% of original activity remains after 10 min at 56°C).
   enzyme: phosphohexose isomerase [Triticum aestivum], gene not recorded; inhibited by Hg2+, D-gluconate 6-phosphate (competitive), Ni2+, Zn2+, D-ribose 5-phosphate (competitive), D-ribulose 5-phosphate (competitive), Sr2+, Cd2+; evidence: PMID 2341161. Note: An amyloplastic protein with phosphohexose isomerase activity was partially purified from the immature endosperm of wheat (Triticum aestivum) grains collected 26 days after anthesis. The enzyme was purified 133-fold, and its kinetic characteristics were determined. Although the enzyme showed a pH optimum around 8.6, it retained a relatively high activity upto pH 10.0. The enzyme displayed typical hyperbolical kinetics with both β-D-glucose 6-phosphate and β-D-fructofuranose 6-phosphate. pH affected the Km (F6P): whereas the Km (F6P) remained the same at pH 7.0 and 8.6, its value was much higher (390 μM) at pH 9.5. The purified enzyme was stable at 4 C for more than a month and did not lost any activity when incubated at 40 C for 15 min, but lost 50% activity at 55 C. The F6P/G6P ratio was determined as approximately 3:1, suggesting that this enzyme is involved in starch biosynthesis. A number of inhibitors were tested, out of which only D-gluconate 6-phosphate (Ki 180 μM), D-ribose 5-phosphate (Ki 140 μM) and D-ribulose 5-phosphate (Ki 130 μM) were physiologically significant. A number of pentose phosphate pathway intermediates did show inhibitory activity towards the enzyme, which was however not deemed physiologically significant.
4. D-glucopyranose 6-phosphate <=> α-D-glucopyranose 1-phosphate (EC 5.4.2.2; PHOSPHOGLUCMUT-RXN)
   enzyme: α-phosphoglucomutase [Solanum tuberosum], gene not recorded; located in plastid; evidence: PMID 10929100. Note: Both cytosolic and plastidic isoforms of phosphoglucomutase are detected in the potato tuber. The cytosolic isoform accounts for about 55% of the total phosphoglucomutase activity, and the plastidic isoform accounts for the remaining 45%. Antisense blocking of the plastidic isoform caused significant reduction of tuber starch accumulation. It indicates that the plastidic phosphoglucomutase is important for amyloplast starch biosynthesis and that glucose-6-phosphate is its major precursor.
   enzyme: phosphoglucomutase [Arabidopsis thaliana], encoded by PGM (AT5G51820)
5. H+ + α-D-glucopyranose 1-phosphate + ATP => ADP-α-D-glucose + pyrophosphate (EC 2.7.7.27; GLUC1PADENYLTRANS-RXN)
   enzyme: ADP-glucose pyrophosphorylase [Chlamydomonas reinhardtii], encoded by STA6 (Cre03.g188250); evidence: PMID 17932292, 11208806. Note: STA6 encodes the small subunit of the ADP-glucose pyrophosphorylase (AGP) in Chlamydomonas reinhardtii. sta6 mutants have a starchless phenotype and have no discernible AGP activity.
   enzyme: ADP-glucose pyrophosphorylase [Chlamydomonas reinhardtii], encoded by STA6 (Cre03.g188250) + GIO2-1211
   enzyme: glucose-1-phosphate adenylyltransferase [Arabidopsis thaliana], encoded by ApL4 (AT2G21590), ApL2 (AT1G27680), ApL3 (AT4G39210)
   enzyme: ADP-glucose pyrophosphorylase [Solanum tuberosum], encoded by G-1302; activated by 3-phospho-D-glycerate (allosteric); inhibited by phosphate (allosteric); located in plastid; evidence: PMID 12215515. Note: Regulation of starch synthesis in potato includes transcriptional regulation of AGPase, allosteric regulation of AGPase by 3-PGA and Pi, and post-translational regulation of AGPase. Post-translational regulation of AGPase involves oxidation and dimerization of the AGPase small subunit. In growing tubers, the small subunit is present as a mixture of monomer (active form) and dimer. The small subunit becomes completely dimerized when the tuber is detached and sucrose supply is blocked.
   enzyme: ADP-glucose pyrophosphorylase [Arabidopsis thaliana], gene not recorded; located in chloroplast; evidence: PMID 8292792, 9841881, 10431387. Note: ADP-glucose pyrophosphorylase is a key enzyme in starch synthesis in plants. It consists of a large and a small subunit. The large subunit is thought to be responsible for regulatory function and that the small subunit for catalytic function. In Arabidopsis, there are three genes coding for the large subunit and one gene coding for the small subunit[PMID 8292792, 9841881, 10431387].
6. ADP-α-D-glucose + a (1→4)-α-D-glucan <=> ADP + a (1→4)-α-D-glucan (EC 2.4.1.21; GLYCOGENSYN-RXN)
   enzyme: soluble starch synthase III [Arabidopsis thaliana], encoded by SSIII (AT1G11720); located in chloroplast, chloroplast stroma; evidence: PMID 23393426. Note: SSIII (SS3) is a soluble starch synthase that is required for normal amylopectin formation in conjunction with SSII [PMID 18811962, 21624979, 19666739]. SSIII appears to have a preference for glucan chains that have more than 25 glucosyl units.
   enzyme: soluble starch synthase IV [Arabidopsis thaliana], encoded by SSIV (AT4G18240); located in chloroplast, chloroplast stroma; evidence: PMID 23393426. Note: SSIV (SS4) is a soluble starch synthase that is required for normal amylopectin formation [PMID 19666739, 17217470]. SSIV appears to play a role in starch granule initiation.
   enzyme: starch synthase [Solanum tuberosum], encoded by G-1322; located in plastid; evidence: PMID 8768372. Note: Starch synthase III is mainly present in the soluble fraction of starch synthases. It accounts for 80% total soluble starch synthase activity in tuber. Soluble starch synthase is responsible for amylopectin synthesis. Antisense blocking of SSIII strongly reduced soluble starch synthase activity. However, the reduction in SSIII activity did not affect starch content or amylose to amylopectin ratio. It did change starch granule shape.
   enzyme: starch synthase [Arabidopsis thaliana], encoded by AT5G24300; evidence: PMID 23393426. Note: SSI (SS1) is a soluble starch synthase involved in the formation of amylopectin. It preferentially acts on glucan chains that have 9-10 glucans. Analyses of the phenotype of ss1 mutants suggest that this enzyme plays an important role in transient starch biosynthesis in the leaves [PMID 16045475].
   enzyme: starch synthase [Solanum tuberosum], gene not recorded (protein granule-bound starch synthase I); located in plastid; evidence: PMID 11523773. Note: GBSSI is exclusively located in the starch granules and cannot be detected in soluble extracts. GBSSI is responsible for amylose biosynthesis. In potato, GBSSI is encoded by a single copy gene.
   enzyme: starch synthase [Solanum tuberosum], gene not recorded (protein starch synthase I); located in plastid; evidence: PMID 10420646. Note: This isoform represents a minor activity in potato tuber. Antisense SSI plants which have reduced amount and activity of this isoform do not show any detectable changes in starch structure or content.
   enzyme: starch synthase [Solanum tuberosum], gene not recorded (protein starch synthase II); located in plastid; evidence: PMID 7670507. Note: GBSSII is mainly granule-bounded. A GBSSII antibody detected a small amount of GBSSII in the soluble starch synthase fraction. This isoform accounts for 15% of the total starch synthase activity of tuber.
   enzyme: starch synthase [Arabidopsis thaliana], encoded by SSII (AT3G01180); located in chloroplast stroma, chloroplast; evidence: PMID 23393426. Note: SSII (SS2) is a soluble starch synthase that is required for normal amylopectin formation in conjunction with SSIII [PMID 18811962, 21624979]. SSII appears to have a preference for glucan chains with 13-22 glucosyl units.
7. a (1→4)-α-D-glucan => a (1,6)-α-D-glucosyl-(1,4)-α-glucan (EC 2.4.1.18; RXN-14371)
   enzyme: 1,4-alpha-glucan branching enzyme [Arabidopsis thaliana], encoded by AT5G03650. Note: BE2 (branching enzyme 2)
8. n (1,6)-α-D-glucosyl-(1,4)-α-glucan + n H2O => n maltooligosaccharide + n (1,6)-α-D-glucosyl-(1,4)-α-glucan (EC 3.2.1.68; RXN-14380)
   enzyme: isoamylase [Arabidopsis thaliana], encoded by AT2G39930 + AT1G03310; evidence: PMID 16953433. Note: The isoamylase enzyme involved in starch biosynthesis in the chloroplasts of leaves is a large heteromultimeric complex composed of catalytically active ISA1 subunits as well as the ISA2 subunit which is assumed to lack catalytic activity based on findings from potato [PMID 15743447, 15849301, 12509527]. The stoichiometry of this complex has not been determined in Arabidopsis thaliana col but in rice, the heteromeric isoamylase is a hexamer composed of five ISA1 subunits and one ISA2 subunit. This enzymatic complex is believed to play a role in partially debranching preamylopectin to allow the formation of the normal crystalline starch structure.Both isa1 and isa2 mutants have reduced starch levels and altered polysaccharide compositions consistent with a decrease in debranching activity [PMID 15743447, 15849301].
   enzyme: isoamylase [Arabidopsis thaliana], encoded by AT2G39930. Note: ISA1 is an isoamylase in the model plant Arabidopsis thaliana col. ISA1 and ISA2 appear to play a role in starch biosynthesis whereas ISA3 seems to participate in starch degradation [PMID 15743447, 16495218]. isa1 mutants have an altered amylopectin structure and an increased level of an abnormal soluble polysaccharide called phytoglycogen [PMID 15849301, 15743447].
9. n (1,6)-α-D-glucosyl-(1,4)-α-glucan => n amylopectin (RXN-14374)
   no enzyme is linked to this step in the database
10. ADP-α-D-glucose + n (1→4)-α-D-glucan => ADP + n α-amylose (EC 2.4.1.242; RXN-14378)
   enzyme: granule-bound starch synthase I [Arabidopsis thaliana], encoded by AT1G32900. Note: GSSBI is a granule-bound starch synthase I involved in amylose biosynthesis [PMID 12777053, 21624979].
   enzyme: granule-bound starch synthase I [Chlamydomonas reinhardtii], encoded by Cre02.g116650. Note: GSSBI (granule-bound starch synthase I) is involved in amylose and B-type starch crystal production in Chlamydomonas reinhardtii [PMID 12153578, 1592815]. It also plays a required role in the structural formation of amylopectin based on analyses of sta2 mutant phenotypes [PMID 1592815, 7929203].
   follows step 6

Identifier: PWYQT-4466
Sub-pathways: starch biosynthesis; sucrose degradation III (sucrose invertase)
